TSC1 phosphorylated (Hamartin, TSC1, UniProt Q92574)

Organism: Homo sapiens
Cofactors: Phosphate

Function:
In complex with TSC2, inhibits the nutrient-mediated or growth factor-stimulated phosphorylation of S6K1 and EIF4EBP1 by negatively regulating mTORC1 signaling (PubMed:12271141, PubMed:28215400). Seems not to be required for TSC2 GAP activity towards RHEB (PubMed:15340059). Implicated as a tumor suppressor. Involved in microtubule-mediated protein transport, but this seems to be due to unregulated mTOR signaling (By similarity). Acts as a co-chaperone for HSP90AA1 facilitating HSP90AA1 chaperoning of protein clients such as kinases, TSC2 and glucocorticoid receptor NR3C1 (PubMed:29127155). Increases ATP binding to HSP90AA1 and inhibits HSP90AA1 ATPase activity (PubMed:29127155). Competes with the activating co-chaperone AHSA1 for binding to HSP90AA1, thereby providing a reciprocal regulatory mechanism for chaperoning of client proteins (PubMed:29127155). Recruits TSC2 to HSP90AA1 and stabilizes TSC2 by preventing the interaction between TSC2 and ubiquitin ligase HERC1 (PubMed:16464865, PubMed:29127155).